Gcgr (glucagon receptor)
Mus musculus, TRRUST v2

Content: regulatory links found by sentence-based text mining and checked by hand

Repressed targets (2):
- Crh (corticotropin releasing hormone): PMID 10517666
- G6pc1 (glucose-6-phosphatase catalytic subunit 1): PMID 18847435
